diacylglycerol-pyrophosphate (cpd15229) in ModelSEED biochemistry

formula C5H6O11P2R2, charge -2, mass 306.0

Synonyms: diacylglycerol pyrophosphate, yeast-specific

BiGG dagpy_SC

Formed in:
- ATP + 0.01 Phosphatidate, yeast-specific <=> ADP + 0.01 diacylglycerol-pyrophosphate (rxn09544)
Consumed in:
- H2O + 0.01 diacylglycerol-pyrophosphate <=> Phosphate + H+ + 0.01 Phosphatidate, yeast-specific (rxn09546)
- H2O + diacylglycerol-pyrophosphate <=> Phosphate + 2 H+ + 1,2-diacyl-sn-glycerol 3-phosphate (rxn13024)